Organism: Streptococcus mitis B6
Source: RegPrecise 3
Regulator type: RNA regulatory element
Size: 2 genes in 1 operons
Method: comparative genomics reconstruction; positions are relative to the first gene's start codon

Regulated operons:
Operon rplJ-rplL
  Element: ACGGTTTGAAAAAAC... at -173 (score 77)
  rplJ (smi_0783): LSU ribosomal protein L10p (P0)
  rplL (smi_0784): LSU ribosomal protein L7/L12 (P1/P2)

Regulon: L10_leader regulon
Biological process: Ribosome biogenesis
Regulator family: RF00557
Regulog: L10_leader - Streptococcaceae
